Relations of Homo sapiens N,N-dimethylglycine in Recon X, through Pathway Commons
These relations were computed from reaction records, so a cited paper may support only one of the underlying steps.

N,N-dimethylglycine is produced from L-homocysteine [PMID 9281325]; glycine betaine [PMID 9281325].
N,N-dimethylglycine is used to produce formaldehyde [PMID 1123190, 10767172]; sarcosine [PMID 1123190, 10767172].
N,N-dimethylglycine reacts with FAD [PMID 1123190, 10767172].